A drug group

## Class
Neuropsychiatric agent
DG01837  Barbiturate sedative-hypnotics
DG01567  GABA-A receptor agonist

This drug group is Secobarbital.
KEGG drug group DG00917

## Members
D00430  Secobarbital (USP/INN)
D01310  Secobarbital sodium (JAN/USP)

## Comment
ATC code: N05CA06
